MNXR118611: reaction in the MetaNetX namespace

Reaction: Cobalt-factor III + a reduced two electron carrier = Co-precorrin-3 + Acceptor
Not balanced or not checked.
Compounds:
- Cobalt-factor III (MNXM1104930; keggC:C17401), C43H46CoN4O16, charge 0, SMILES C/C1=C2/N=C(/C=C3\N4[Co]N5C(=C(CCC(=O)O)C(CC(=O)O)=C15)/C=C1\N=C(/C=C\4[C@@H](CCC(=O)O)[C@]3(C)CC(=O)O)C(CC(=O)O)=C1CCC(=O)O)[C@@H](CCC(=O)O)[C@]2(C)CC(=O)O
- a reduced two electron carrier (MNXM36; metacycM:Donor-H2), H4*, charge 0, SMILES [H][*]([H])([H])[H]
- Co-precorrin-3 (MNXM741455; chebi:60060), C43H40CoN4O16, charge -8, SMILES CC1=C2[N+]3=C(C=C4N5C(=CC6=[N+]7C(=C(CCC(=O)[O-])C6CC(=O)[O-])CC6=C(CCC(=O)[O-])C(CC(=O)[O-])=C1N6[Co-2]573)[C@@H](CCC(=O)[O-])[C@]4(C)CC(=O)[O-])C(CCC(=O)[O-])C2(C)CC(=O)[O-]
- Acceptor (MNXM8975; keggC:C00028)

The same reaction in each source database:
- MetaCyc RXN-14315: cobalt-factor III + a reduced two electron carrier => cobalt-precorrin-3 + an oxidized electron carrier
- ModelSEED rxn48543: Cobalt-factor III + Donor-H2 = Cobalt-precorrin 3 + Acceptor
